Category: adhesion gpcr
Organism: Homo sapiens
Source: ICELLNET, functional category of intercellular communication
Parent category: receptor

Members (11):
- ADCYAP1R1, ADGRA2, ADGRB1, ADGRB2, ADGRB3, ADGRE5, ADGRG1, ADGRG6, ADGRL1, ADGRL2, ADGRL3